SNARE complex (Vti1b, Stx7, Stx8, Vamp8)
Rattus norvegicus, CORUM

Functions: vesicle fusion; endosomal vesicle fusion
Purification: x-ray crystallography
Reference: PMID 11786915

Subunits (4):
- Vti1b (vesicle transport through interaction with t-SNAREs 1B): Vesicle transport through interaction with t-SNAREs homolog 1B
- Stx8 (syntaxin 8): Syntaxin-8
- Stx7 (syntaxin 7): Syntaxin-7
- Vamp8 (vesicle-associated membrane protein 8): Vesicle-associated membrane protein 8
